Curated chemical-gene interactions, Comparative Toxicogenomics Database
Organism: Drosophila melanogaster

Interactions in context:
- ACHE protein affects the susceptibility to the compound (PMID 8016090)
- ACHE protein mutant form results in decreased susceptibility to the compound (PMID 8016090)

Compound: Carbaryl (MeSH D012721)
